Transport systems of one family in the Transporter Classification Database (Recognized transporters of unknown biochemical mechanism).

Enterocin MR10B (Enterocin I; 44 aas) (secreted without a signal sequence; Cintas et al., 1998)
  Example: Enterocin MR10B of Enterococcus faecium (D4QP39) [Firmicutes]
  Substrates: molecule
  Protein: D4QP39 - Enterocin L50A - Enterococcus faecium E980
  PMIDs: 20398277

Pediocin L50A
  Example: Pediocin L50A of Pediococcus acidilactici (Q9R4K8) [Firmicutes]
  Substrates: molecule
  Protein: Q9R4K8 - Pediocin L50 - Pediococcus acidilactici - 1 TMS
  PMIDs: 7618877

Antimicrobial Weissellicin M, WelM, of 43 aas and 1 TMS (Masuda et al. 2012). Expression of the welM gene is responsive to nutrient conditions (Masuda et al. 2016).
  Example: WelM of Weissella hellenica
  Protein: H1A8I6 - Weissellicin M - Weissella hellenica

This is The Bacteriocin: Enterocin/Pediocin (BEP) Family (TC 9.A.59).